slc30a4 (ZFIN:ZDB-GENE-040426-1408)
GO-CAM causal activity model. Organism: Danio rerio.

Annotated activities:
- slc30a4 acts causally upstream of or within zinc ion transport [PMID 16500426]
- slc30a4 has zinc ion transmembrane transporter activity [PMID 16500426]